MNXR176944: RXN-710.c

Reaction: campest-4-en-3beta-ol = campest-4-en-3-one
Not balanced or not checked.
Compounds:
- campest-4-en-3beta-ol (MNXM5652; chebi:18535), C28H48O, charge 0, SMILES CC(C)[C@H](C)CC[C@@H](C)[C@H]1CC[C@H]2[C@@H]3CCC4=C[C@@H](O)CC[C@]4(C)[C@H]3CC[C@]12C
- campest-4-en-3-one (MNXM735332; chebi:18534), C28H46O, charge 0, SMILES CC(C)[C@H](C)CC[C@@H](C)[C@H]1CC[C@H]2[C@@H]3CCC4=CC(=O)CC[C@]4(C)[C@H]3CC[C@]12C
EC numbers: 1.1.1.145 (3beta-hydroxy-Delta(5)-steroid dehydrogenase)

The same reaction in each source database:
- ModelSEED rxn24245 (RXN-710.c): Campest-4-en-3beta-ol = 2 H+ + Campest-4-en-3-one
- ModelSEED rxn38409 (RXN-710.d): Campest-4-en-3beta-ol = 2 H+ + Campest-4-en-3-one
- ModelSEED rxn38410 (RXN-710.e): Campest-4-en-3beta-ol = 2 H+ + Campest-4-en-3-one
- ModelSEED rxn38411 (RXN-710.n): Campest-4-en-3beta-ol = 2 H+ + Campest-4-en-3-one
- ModelSEED rxn38412 (RXN-710.r): Campest-4-en-3beta-ol = 2 H+ + Campest-4-en-3-one
